vinclozolin
organism not stated, Comparative Toxicogenomics Database, MeSH C025643

Vinclozolin results in decreased expression of mRNA:
- BAZ2A, DNMT1, DNMT3B, EHMT1, EHMT2, KDM5B, KDM6B, MEN1, NR1D2, NR1H2, NR2F2, RARA, RORA (PMID 22496781)

Vinclozolin results in increased activity of protein:
- AR (PMID 20488240)

Vinclozolin affects the methylation of gene:
- H19-ICR (PMID 29535025)

Interactions in context:
- [Finasteride co-treated with prochloraz co-treated with vinclozolin co-treated with mono-(2-ethylhexyl)phthalate] inhibits the reaction [Metribolone results in increased activity of AR protein] (PMID 20132345)
- [Flutamide co-treated with procymidone co-treated with vinclozolin] inhibits the reaction [Metribolone results in increased activity of AR protein] (PMID 20132345)
- vinclozolin affects the reaction [Metribolone results in increased activity of AR protein] (PMID 20132345)
- vinclozolin binds to and results in decreased activity of AR protein (PMID 11884232, 20573408, 24362045)
- vinclozolin inhibits the reaction [Dihydrotestosterone results in increased activity of AR protein] (PMID 20488240)
- vinclozolin inhibits the reaction [Metribolone results in increased activity of AR protein] (PMID 12563111)

Effects on cell and tissue processes:
- vinclozolin metabolite results in increased negative regulation of androgen receptor signaling pathway (PMID 29535025)
- vinclozolin results in increased negative regulation of androgen receptor signaling pathway (PMID 29535025)
